Reaction: Neoabietinol <-> Neoabietal (SABIO-RK)
Pathways: Biosynthesis of secondary metabolites; Diterpenoid biosynthesis
KEGG Reaction: R06356